EC 4.2.2.18: inulin fructotransferase (DFA-III-forming) (BRENDA) (part 1 of 2)
Reaction: Produces alpha-D-fructofuranose beta-D-fructofuranose 1,2':2,3'-dianhydride (DFA III) by successively eliminating the diminishing (2->1)-beta-D-fructan (inulin) chain from the terminal D-fructosyl-D-fructosyl disaccharide.
Class: Lyases > Carbon-oxygen lyases > Acting on polysaccharides
Synonyms: BsIFTase, di-D-fructofuranose 1,2': 2,3' dianhydride [DFA III]-producing IFTase, EC 2.4.1.93, fructotransferase, inulin (depolymerizing), IFTase, IFTase (DFA III-producing), IFTaseIII, inulase II, inulin D-fructosyl-D-fructosyltransferase (1,2':2,3'-dianhydride-forming), inulin fructotransferase (depolymerizing), inulin fructotransferase (depolymerizing, difructofuranose-1,2':2,3'-dianhydride-forming), inulin fructotransferase (DFA III-producing), inulin fructotransferase (DFA-III-producing), inulin fructotransferase (DFAIII-producing), inulinase II
MetaCyc pathways: inulin degradation

Ueda, M.; Sashida, R.; Morimoto, Y.; Ohkishi, H. Purification of inulin fructotransferase (DFA I-producing) from Arthrobacter sp. MCI2493 and production of DFA I from inulin by the enzyme (1994), Biosci. Biotechnol. Biochem., 58, 574-575.
Organisms: Arthrobacter globiformis, Arthrobacter globiformis S14-3, Arthrobacter sp., Arthrobacter sp. MCI-2493, Streptomyces sp., Streptomyces sp. MCI-2524
Substrates and products: inulin -> di-D-fructofuranose 1,2':2,1' dianhydride + ? (cf. EC 2.4.1.200; product: i.e. DFA I) [Arthrobacter globiformis, Arthrobacter sp., Streptomyces sp., Arthrobacter sp. MCI-2493, Streptomyces sp. MCI-2524, Arthrobacter globiformis S14-3]; inulin -> di-D-fructofuranose 1,2':2,1' dianhydride + ? (cf. EC 2.4.1.200; product: other products are: nystose and 1-F-fructofuranosyl-nystose) [Arthrobacter sp., Arthrobacter sp. MCI-2493]
Specific activity: 81.5 µmol/min/mg (purified enzyme) [Arthrobacter globiformis]; 256 µmol/min/mg (purified enzyme) [Streptomyces sp.]; 384 µmol/min/mg (purified enzyme) [Arthrobacter sp.]
Localisation: extracellular [Arthrobacter sp., Streptomyces sp.]
Source tissue: culture medium [Arthrobacter sp., Streptomyces sp.]
Subunits: dimer [Arthrobacter sp.]; dimer (2 * 36000, SDS-PAGE) [Streptomyces sp.]; monomer (1 * 40000, SDS-PAGE) [Arthrobacter sp.]; monomer (1 * 46000, SDS-PAGE) [Arthrobacter globiformis]
Molecular weight: 36000 Da (2 * 36000, SDS-PAGE) [Streptomyces sp.]; 40000 Da (gel filtration) [Arthrobacter sp.]; 46000 Da (gel filtration) [Arthrobacter globiformis]; 70000 Da (gel filtration) [Streptomyces sp.]
pH optimum: 6 [Arthrobacter globiformis, Arthrobacter sp., Streptomyces sp.]
Temperature optimum: 40 °C [Arthrobacter globiformis]; 50 °C [Arthrobacter sp.]; 65 °C [Streptomyces sp.]
pH stability: 4 [Arthrobacter globiformis]; 4 (30°C, 30 min, stable) [Arthrobacter sp.]
Thermal stability: 70 °C (more than 80% activity remains after 30 min, pH 6.0) [Arthrobacter sp.]; 80 °C [Arthrobacter globiformis]; 80 °C (most of the activity is lost after 30 min) [Arthrobacter sp.]
Purification: from strain MCI-2493 [Arthrobacter sp.]
Application: biotechnology (improved enzyme for large scale production of low-calorie sweet food additive) [Arthrobacter sp.]

Kim, H.Y.; Kim, I.H.; Choi, Y.J. An efficient purification with a high recovery of the inulin fructotransferase of Arthrobacter sp. A-6 from recombinant Escherichia coli (2000), Biotechnol. Lett., 22, 291-293.
Organisms: Arthrobacter sp., Arthrobacter sp. A-6
Protein: Q9FA01 [Arthrobacter sp., Arthrobacter sp. A-6]
Substrates and products: inulin -> 3 di-D-fructofuranose 1,2':2,3' dianhydride + ? (product: i.e. DFA III) [Arthrobacter sp., Arthrobacter sp. A-6]
Specific activity: 740 µmol/min/mg (purified recombinant enzyme) [Arthrobacter sp.]
Subunits: x * 46500, SDS-PAGE [Arthrobacter sp.]
Molecular weight: 46500 Da (x * 46500, SDS-PAGE) [Arthrobacter sp.]
pH optimum: 6 (assay at) [Arthrobacter sp.]
Temperature optimum: 70 °C (recombinant enzyme) [Arthrobacter sp.]
Thermal stability: 70 °C (recombinant enzyme, stable for 5 h) [Arthrobacter sp.]; 80 °C (recombinant enzyme, 65% remaining activity after 30 min) [Arthrobacter sp.]
Cloning: strain A-6, functional expression in Escherichia coli DH5alpha/pDFE [Arthrobacter sp.]
Purification: enzyme from strain A-6 recombinant in Escherichia coli [Arthrobacter sp.]
Names used: IFTase [Arthrobacter sp.]

Sakurai, H.; Yokota, A.; Tomita, F. Molecular cloning of an inulin fructotransferase (depolymerizing) gene from Arthrobacter sp. H65-7 and its expression in Escherichia coli (1997), Biosci. Biotechnol. Biochem., 61, 87-92.
Organisms: Arthrobacter globiformis, Arthrobacter globiformis S14-3, Arthrobacter sp.
Protein: gene ift [Arthrobacter sp.]
Substrates and products: inulin -> 3 di-D-fructofuranose 1,2':2,3' dianhydride + ? [Arthrobacter globiformis, Arthrobacter globiformis S14-3]; inulin -> 3 di-D-fructofuranose 1,2':2,3' dianhydride + ? (product: i.e. DFA III) [Arthrobacter sp.]; inulin -> 3 di-D-fructofuranose 1,2':2,3' dianhydride + ? (product: + oligosaccharides, small amount) [Arthrobacter sp.]; inulin -> di-D-fructofuranose 1,2':2,1' dianhydride + ? (cf. EC 2.4.1.200; product: i.e. DFA I) [Arthrobacter globiformis, Arthrobacter sp., Arthrobacter globiformis S14-3]
Localisation: extracellular [Arthrobacter sp.]
Source tissue: culture medium [Arthrobacter sp.]
Subunits: x * 49000, SDS-PAGE [Arthrobacter sp.]
Molecular weight: amino acid sequence, comparison [Arthrobacter globiformis, Arthrobacter sp.]; 49000 Da (x * 49000, SDS-PAGE) [Arthrobacter sp.]
Cloning: functional expression of gene ift, strain H65-7, in Escherichia coli strain JM109, DNA sequence determination and analysis, most of the enzyme activity is intracellular [Arthrobacter sp.]
Purification: from strain H65-7 [Arthrobacter sp.]

Jahnz, U.; Schubert, M.; Baars-Hibbe, H.; Vorlop, K.D. Process for producing the potential food ingredient DFA III from inulin: screening, genetic engineering, fermentation and immobilisation of inulase II (2003), Int. J. Pharm., 256, 199-206.
Organisms: Arthrobacter sp.
Protein: ift gene
Natural substrates and products: inulin -> 3 di-D-fructofuranose 1,2':2,3' dianhydride + ?
Substrates and products: inulin -> 3 di-D-fructofuranose 1,2':2,3' dianhydride + ? (product: i.e. DFA III)
Variants: G221R (point-mutation introduced via error-prone PCR, increase in activity of 35%); immobilization of enzyme on alginate beads lowered the activity; genetic engineering of the enzyme for enlarged thermotolerance in large scale production of DFA III, recombinant expression in Escherichia coli, elimination of sequence coding for a signal-peptide: 18% secretion, 82% intracellular localisation of the enzyme in Escherichia coli
Cloning: overexpression in Escherichia coli XL-1 blue
Purification: large scale, flocculation from fermenter broth after disruption of recombinant Escherichia coli cells, expressing the enzyme intracellularly
Application: biotechnology (large scale production of sweet food additive DFA III via recombinant expression in E. coli, genetic engineering of the enzyme for enlarged thermotolerance, immobilization of the enzyme on alginate beads)

Kang, S.I.; Kim, W.P.; Chang, Y.J.; Kim, S.I. Purification and properties of inulin fructotransferase (DFA III-producing) from Bacillus sp. snu-7 (1998), Biosci. Biotechnol. Biochem., 62, 628-631.
Organisms: Bacillus sp. (in: Bacteria), Bacillus sp. (in: Bacteria) snu-7
Substrates and products: inulin -> 3 di-D-fructofuranose 1,2':2,3' dianhydride + ? (product: i.e. DFA III) [Bacillus sp. (in: Bacteria), Bacillus sp. (in: Bacteria) snu-7]; inulin -> 3 di-D-fructofuranose 1,2':2,3' dianhydride + ? (product: other products through exhaustive enzymic digestion of inulin: 1-kestose, 1-nystose, and 1-F-fructofuranosyl-nystose) [Bacillus sp. (in: Bacteria), Bacillus sp. (in: Bacteria) snu-7]
Metals and ions: no effect of Mg2+ and Co2+ [Bacillus sp. (in: Bacteria)]
Inhibitors (-): Ba2+ (slight inhibition) [Bacillus sp. (in: Bacteria)]; Cu2+ (strong inhibition at 1 mM) [Bacillus sp. (in: Bacteria)]; Fe2+ (strong inhibition at 1 mM) [Bacillus sp. (in: Bacteria)]; Hg2+ (complete inhibition at 1 mM) [Bacillus sp. (in: Bacteria)]; no effect of EDTA and cysteine [Bacillus sp. (in: Bacteria)]; Ni2+ (slight inhibition) [Bacillus sp. (in: Bacteria)]
KM: 5.4 mM for inulin (with MW of inulin taken as 5000 Da) [Bacillus sp. (in: Bacteria)]
Specific activity: 45.8 µmol/min/mg (purified enzyme) [Bacillus sp. (in: Bacteria)]
Localisation: extracellular [Bacillus sp. (in: Bacteria)]
Source tissue: culture medium [Bacillus sp. (in: Bacteria)]
Subunits: x * 62000, SDS-PAGE [Bacillus sp. (in: Bacteria)]
Molecular weight: amino acid composition [Bacillus sp. (in: Bacteria)]; N-terminal amino acid sequence [Bacillus sp. (in: Bacteria)]; 62000 Da (x * 62000, SDS-PAGE) [Bacillus sp. (in: Bacteria)]
pH optimum: 6 [Bacillus sp. (in: Bacteria)]
pH range: 4-9 [Bacillus sp. (in: Bacteria)]
Temperature optimum: 40 °C [Bacillus sp. (in: Bacteria)]
Temperature range: 30 °C (80% of maximal activity at 30°C and 60°C) [Bacillus sp. (in: Bacteria)]
pH stability: 4 (80% of maximal activity at pH 4.0 and pH 7.0) [Bacillus sp. (in: Bacteria)]
Thermal stability: 60 °C (stable up to) [Bacillus sp. (in: Bacteria)]

Park, J.B.; Choi, Y.J. Purification and characterization of inulin fructotransferase (depolymerizing) from Arthrobacter sp. A-6 (1996), J. Microbiol. Biotechnol., 6, 402-406.
Organisms: Arthrobacter sp., Arthrobacter sp. A-6
Substrates and products: inulin -> 3 di-D-fructofuranose 1,2':2,3' dianhydride + ? (product: i.e. DFA III) [Arthrobacter sp., Arthrobacter sp. A-6]; inulin -> 3 di-D-fructofuranose 1,2':2,3' dianhydride + ? (product: + oligosaccharides, small amount) [Arthrobacter sp., Arthrobacter sp. A-6]
Localisation: extracellular [Arthrobacter sp.]
Source tissue: culture medium [Arthrobacter sp.]
Subunits: trimer (3 * 49000, SDS-PAGE) [Arthrobacter sp.]
Molecular weight: strain A-6, N-terminal amino acid sequence [Arthrobacter sp.]; 49000 Da (3 * 49000, SDS-PAGE) [Arthrobacter sp.]; 145000 Da (gel filtration) [Arthrobacter sp.]
pH optimum: strain A-6, pI: 4.6 [Arthrobacter sp.]; 6 [Arthrobacter sp.]
Temperature optimum: 70 °C [Arthrobacter sp.]
Purification: strain A-6 [Arthrobacter sp.]

Uchiyama, T.; Niwa, S.; Tanaka, K. Purification and properties of Arthrobacter ureafaciens inulase II (1973), Biochim. Biophys. Acta, 315, 412-420.
Organisms: Paenarthrobacter ureafaciens
Substrates and products: inulin -> 3 di-D-fructofuranose 1,2':2,3' dianhydride + ? (product: + oligosaccharides, small amount)
Metals and ions: no effect of Ca2+, Co2+, Mg2+, Mn2+, Zn2+
Activators (+): no effect of EDTA and cysteine
Inhibitors (-): Cu2+; Hg2+ (complete inhibition at 1 mM); no effect of EDTA and cysteine; Pb2+ (weak)
Localisation: extracellular
Source tissue: culture medium
pH optimum: 6
pH range: 6-8
Temperature optimum: 50 °C
pH stability: 4 (stable)
Thermal stability: 50 °C (stable below); 60 °C (and above, rapidly inactivated)
Storage: refrigerator, pH 6.0, under toluene, stable for a few months

Yokota, A.; Enomoto, K.; Tomita, F. Purification and properties of inulin fructotransferase (depolymerizing) from Arhrobacter sp. H65-7 (1991), J. Ferment. Bioeng., 72, 262-265.
Organisms: Arthrobacter sp.
Protein: gene ift
Substrates and products: inulin -> 3 di-D-fructofuranose 1,2':2,3' dianhydride + ? (other substrates: sucrose, 1-kestose, nystose, 1-F-fructofuranosyl-nystose, raffinose, melibiose, melezitose, stachyose, bacterial levans; product: after exhaustive digestion of inulin nystose and 1-F-fructofuranosyl-nystose are produced in addition to di-D-fructofuranose 1,2':2,3' dianhydride); inulin -> 3 di-D-fructofuranose 1,2':2,3' dianhydride + ? (other substrates: sucrose, 1-kestose, nystose, 1-F-fructofuranosyl-nystose, raffinose, melibiose, melezitose, stachyose, bacterial levans; product: + oligosaccharides, small amount)
KM: 0.8 mM for inulin (with MW of inulin taken as 5000 Da)
Specific activity: 604 µmol/min/mg (purified enzyme)
Localisation: extracellular
Source tissue: culture medium
Subunits: dimer (2 * 49000, SDS-PAGE)
Molecular weight: 49000 Da (2 * 49000, SDS-PAGE); 100000 Da (gel filtration)
pH optimum: strain H65-7, pI: 4.7; 5.5
pH range: 4-8 (about 50% of activity maximum at pH 4.0 and pH 8.0)
Temperature optimum: 60 °C
Temperature range: 40 °C (about 50% of activity maximum at 40°C and 75°C)
pH stability: 4.5 (stable)
Thermal stability: 70 °C (stable up to)
Purification: from strain H65-7

Kawamura, M.; Takahashi, S.; Uchiyama, T. Purification and some properties of inulin fructotransferase (depolymerizing) from Arhrobacter ilicis (1988), Agric. Biol. Chem., 52, 3209-3210.
Organisms: Paenarthrobacter ilicis, Paenarthrobacter ilicis OKU17B
Natural substrates and products: inulin -> 3 di-D-fructofuranose 1,2':2,3' dianhydride + ? (inulin decomposition) [Paenarthrobacter ilicis, Paenarthrobacter ilicis OKU17B]
Substrates and products: inulin -> 3 di-D-fructofuranose 1,2':2,3' dianhydride + ? [Paenarthrobacter ilicis, Paenarthrobacter ilicis OKU17B]
Metals and ions: no or little affected by various cations [Paenarthrobacter ilicis]
Inhibitors (-): Cu2+ [Paenarthrobacter ilicis]; Hg2+ [Paenarthrobacter ilicis]
Specific activity: 853 µmol/min/mg (purified enzyme) [Paenarthrobacter ilicis]
Localisation: extracellular [Paenarthrobacter ilicis]
Source tissue: culture medium [Paenarthrobacter ilicis]
Subunits: dimer (2 * 27000, SDS-PAGE) [Paenarthrobacter ilicis]
Molecular weight: 27000 Da (2 * 27000, SDS-PAGE) [Paenarthrobacter ilicis]; 50000 Da (gel filtration) [Paenarthrobacter ilicis]
pH optimum: 5.5 [Paenarthrobacter ilicis]
Temperature optimum: 60 °C [Paenarthrobacter ilicis]
pH stability: 4 (stable) [Paenarthrobacter ilicis]
Thermal stability: 70 °C (pH 7.0, 30 min, stable up to) [Paenarthrobacter ilicis]

Haraguchi, K.; Kishimoto, M.; Seki, K.; Hayashi, K.; Kobayashi, S.; Kainuma, K. Purification and properties of inulin fructotransferase (depolymerizing) from Arhrobacter globiformis C11-1 (1988), Agric. Biol. Chem., 52, 291-292.
Organisms: Arthrobacter globiformis, Arthrobacter globiformis C11-1
Natural substrates and products: inulin -> 3 di-D-fructofuranose 1,2':2,3' dianhydride + ? (inulin decomposition) [Arthrobacter globiformis, Arthrobacter globiformis C11-1]
Substrates and products: inulin -> 3 di-D-fructofuranose 1,2':2,3' dianhydride + ? [Arthrobacter globiformis, Arthrobacter globiformis C11-1]
Specific activity: 294 µmol/min/mg (purified enzyme) [Arthrobacter globiformis]
Subunits: monomer (1 * 45000, SDS-PAGE) [Arthrobacter globiformis]
Molecular weight: 45000 Da (SDS-PAGE) [Arthrobacter globiformis]; 50000 Da (gel filtration) [Arthrobacter globiformis]
pH optimum: pI: 5.1 [Arthrobacter globiformis]; 5 [Arthrobacter globiformis]
pH range: 3-8 [Arthrobacter globiformis]
Temperature optimum: 55 °C [Arthrobacter globiformis]
pH stability: 4 (25°C, 24 h, stable) [Arthrobacter globiformis]
Thermal stability: 75 °C (pH 5.0, 20 min, stable) [Arthrobacter globiformis]; 80 °C (pH 5.0, rapid inactivation) [Arthrobacter globiformis]

Uchiyama, T. Action of Arthrobacter ureafaciens inulinase II on several oligofructans and bacterial levans (1975), Biochim. Biophys. Acta, 397, 153-163.
Organisms: Paenarthrobacter ureafaciens
Substrates and products: 2,1-beta-linked fructose oligosaccharides -> ? (with the exception of inulobiose); inulin -> 3 di-D-fructofuranose 1,2':2,3' dianhydride + ? (the enzyme attacks 2,1-beta-linked fructan molecules from the nonreducing fructose ends and requires the presence of at least 2 adjacent 2,1-beta-fructofuranosyl linkages; product: fructose-glucose oligosaccharides: O-beta-D-fructofuranosyl-2,1-O-beta-D-fructofuranosyl alpha-D-glucopyranoside (1-kestose)); inulin -> 3 di-D-fructofuranose 1,2':2,3' dianhydride + ? (the enzyme attacks 2,1-beta-linked fructan molecules from the nonreducing fructose ends and requires the presence of at least 2 adjacent 2,1-beta-fructofuranosyl linkages; product: O-beta-D-fructofuranosyl-[2,1-O-beta-D-fructofuranosyl]2 alpha-D-glucopyranoside); inulin -> 3 di-D-fructofuranose 1,2':2,3' dianhydride + ? (the enzyme attacks 2,1-beta-linked fructan molecules from the nonreducing fructose ends and requires the presence of at least 2 adjacent 2,1-beta-fructofuranosyl linkages; product: O-beta-D-fructofuranosyl-[2,1-O-beta-D-fructofuranosyl]3 alpha-D-glucopyranoside); inulin -> 3 di-D-fructofuranose 1,2':2,3' dianhydride + ? (the enzyme attacks 2,1-beta-linked fructan molecules from the nonreducing fructose ends and requires the presence of at least 2 adjacent 2,1-beta-fructofuranosyl linkages; product: + oligosaccharides, small amount); 2,6-beta-fructans are no substrates
pH optimum: 6 (assay at)
Temperature optimum: 37 °C (assay at)

Cho, C.M.; Lim, Y.S.; Kang, S.K.; Jang, K.L.; Lee, T.H. Production of inulin fructotransferase(depolymerizing) from Flavobacterium sp. LC-413 (1996), J. Food Sci. Nutr., 1, 121-126.
Organisms: Flavobacterium sp., Flavobacterium sp. LC-413
Natural substrates and products: inulin -> 3 di-D-fructofuranose 1,2':2,3' dianhydride + ? [Flavobacterium sp., Flavobacterium sp. LC-413]
Substrates and products: inulin -> 3 di-D-fructofuranose 1,2':2,3' dianhydride + ? (product: i.e. DFA III) [Flavobacterium sp., Flavobacterium sp. LC-413]; inulin -> 3 di-D-fructofuranose 1,2':2,3' dianhydride + ? (product: + oligosaccharides, small amount) [Flavobacterium sp., Flavobacterium sp. LC-413]
Localisation: extracellular [Flavobacterium sp.]
Source tissue: culture medium [Flavobacterium sp.]

Kushibe, S.; Sashida, R.; Morimoto, Y.; Ohkishi, H. Purification and characterization of a di-D-fructofuranose 2',1;2,1'-dianhydride producing enzyme from Streptomyces sp. MCI-2524 (1993), Biosci. Biotechnol. Biochem., 57, 2054-2058.
Organisms: Streptomyces sp., Streptomyces sp. MCI-2524
Substrates and products: inulin -> di-D-fructofuranose 1,2':2,1' dianhydride + ? (cf. EC 2.4.1.200; product: i.e. DFA I) [Streptomyces sp., Streptomyces sp. MCI-2524]
Metals and ions: no or little affected by various cations [Streptomyces sp.]
Inhibitors (-): Cu2+ [Streptomyces sp.]
Specific activity: 256 µmol/min/mg (purified enzyme) [Streptomyces sp.]
Localisation: extracellular [Streptomyces sp.]
Source tissue: culture medium [Streptomyces sp.]
Subunits: dimer (2 * 36000, SDS-PAGE) [Streptomyces sp.]
Molecular weight: 36000 Da (2 * 36000, SDS-PAGE) [Streptomyces sp.]; 70000 Da (gel filtration) [Streptomyces sp.]
pH optimum: 6 [Streptomyces sp.]
pH range: 3-9 [Streptomyces sp.]
Temperature optimum: 55 °C [Streptomyces sp.]
pH stability: 4.5 (stable) [Streptomyces sp.]
Thermal stability: 65 °C (stable up to) [Streptomyces sp.]

Momma, M.; Fujimoto, Z.; Maita, N.; Haraguchi, K.; Mizuno, H. Expression, crystallization and preliminary X-ray crystallographic studies of Arthrobacter globiformis inulin fructotransferase (2003), Acta Crystallogr. Sect. D, D59, 2286-2288.
Organisms: Arthrobacter globiformis
Subunits: trimer (3 * 43000, SDS-PAGE)
Molecular weight: 43000 Da (3 * 43000, SDS-PAGE)
Crystal structure: crystals are obtained at 20°C by hanging drop vapour-diffusion method using 0.1 M Na HEPES pH 7.5 buffer containing 1.5 M lithium sulfate as a precipitant. Crystals of the recombinant wild-type enzyme diffract to better than 1.5 A at -173°C. The crystals belong to space group R32, with unit-cell parameters a = b = 90.02 A, c = 229.82 A in the hexagonal axes. Selenomethionine-derivative crystals belong to a different space group, C2, with unit-cell parameters a = 159.32, cb = 91.92, c = 92.58 A, beta = 125.06. The C2 selenomethionine-derived crystal contains three molecules per asymmetric unit
Cloning: overexpression in Escherichia coli
Purification: recombinant
Names used: IFTaseIII; inulin fructotransferase (DFAIII-producing)

Haraguchi, K.; Yoshida, M.; Ohtsubo, K.i. Thermostable inulin fructotransferase (DFA III-producing) from Arthrobacter sp. L68-1 (2005), Carbohydr. Polym., 59, 411-416.
Organisms: Arthrobacter sp., Arthrobacter sp. L68-1
Protein: L68-1 [Arthrobacter sp., Arthrobacter sp. L68-1]
Substrates and products: inulin -> di-D-fructofuranose 1,2':2,1' dianhydride + ? [Arthrobacter sp., Arthrobacter sp. L68-1]
KM: 10 mM for inulin (pH 5.5, 55°C) [Arthrobacter sp.]
Specific activity: 933 µmol/min/mg [Arthrobacter sp.]
Source tissue: culture supernatant [Arthrobacter sp.]
Subunits: 2 * 43000, SDS-PAGE [Arthrobacter sp.]
Molecular weight: 43000 Da (2 * 43000, SDS-PAGE) [Arthrobacter sp.]; 73000 Da (gel filtration) [Arthrobacter sp.]
pH optimum: 5.5-6 [Arthrobacter sp.]
pH range: 4-8 (pH 4.0: about 40% of maximal activity, pH 8.0: about 50% of maximal activity) [Arthrobacter sp.]
Temperature optimum: 55 °C [Arthrobacter sp.]
Temperature range: 30-70 °C (30°C: about 30% of maximal activity, 70°C: about 60% of maximal activity) [Arthrobacter sp.]
Thermal stability: 80 °C (1 h, pH 5.5, stable up to) [Arthrobacter sp.]; 85 °C (1 h, pH 5.5, about 90% loss of activity) [Arthrobacter sp.]
Names used: inulin fructotransferase (DFA III-producing) [Arthrobacter sp.]

Haraguchi, K.; Yoshida, M.; Ohtsubo, K. Inulin fructotransferase (DFA III-producing) from Leifsonia sp. T88-4 (2006), Carbohydr. Polym., 66, 75-80.
Organisms: Leifsonia sp. T88-4
Substrates and products: inulin -> 3 di-D-fructofuranose 1,2':2,3' dianhydride + ?
KM: 1 mM for inulin
Specific activity: 644 µmol/min/mg (di-D-fructofuranose 1,2':2,3' dianhydride produced)
Source tissue: culture supernatant
Subunits: dimer (2 * 44000, SDS-PAGE)
Molecular weight: 44000 Da (2 * 44000, SDS-PAGE); 74000 Da (gel filtration)
pH optimum: 5
pH range: 4-7 (pH 4.0: about 20% of maximal activity, pH 7.0: about 60% of maximal activity)
Temperature optimum: 65 °C
Temperature range: 40-75 °C (40°C: about 45% of maximal activity, 75°C: about 25% of maximal activity)
Thermal stability: 60 °C (30 min, stable)

Jung, W.; Hong, C.; Lee, S.; Kim, C.; Kim, S.; Kim, S.; Rhee, S. Structural and functional insights into intramolecular fructosyl transfer by inulin fructotransferase (2007), J. Biol. Chem., 282, 8414-8423.
Organisms: Bacillus sp. (in: Bacteria), Bacillus sp. (in: Bacteria) snu-7
Protein: snu-7 [Bacillus sp. (in: Bacteria), Bacillus sp. (in: Bacteria) snu-7]
Substrates and products: inulin -> 3 di-D-fructofuranose 1,2':2,3' dianhydride + ? (wild-type BsIFTase predominantly produces DFA-III, as well as by-products such as GF3 and GF4) [Bacillus sp. (in: Bacteria), Bacillus sp. (in: Bacteria) snu-7]
Variants: D233N (inactive mutant enzyme) [Bacillus sp. (in: Bacteria)]; E244Q (inactive mutant enzyme) [Bacillus sp. (in: Bacteria)]
Crystal structure: hanging drop vapor diffusion method [Bacillus sp. (in: Bacteria)]
Names used: BsIFTase [Bacillus sp. (in: Bacteria)]

Kim, C.S.; Hong, C.K.; Kim, K.Y.; Wang, X.L.; Kang, S.I.; Kim, S.I. Cloning, expression, and characterization of Bacillus sp. snu-7 inulin fructotransferase (2007), J. Microbiol. Biotechnol., 17, 37-43.
Organisms: Bacillus sp. (in: Bacteria), Bacillus sp. (in: Bacteria) snu-7
Protein: ift (Q3SAG3) (snu-7) [Bacillus sp. (in: Bacteria), Bacillus sp. (in: Bacteria) snu-7]
Substrates and products: inulin -> 3 di-D-fructofuranose 1,2':2,3' dianhydride + ? [Bacillus sp. (in: Bacteria), Bacillus sp. (in: Bacteria) snu-7]
Subunits: dimer (2 * 58000, SDS-PAGE) [Bacillus sp. (in: Bacteria)]
Molecular weight: 58000 Da (2 * 58000, SDS-PAGE) [Bacillus sp. (in: Bacteria)]; 88000 Da (gel filtration) [Bacillus sp. (in: Bacteria)]
pH optimum: 5-6 [Bacillus sp. (in: Bacteria)]
pH range: 3-8 (pH 3.0: about 40% of maximal activity, pH 8.0: about 55% of maximal activity) [Bacillus sp. (in: Bacteria)]
Temperature optimum: 40 °C [Bacillus sp. (in: Bacteria)]
Temperature range: 30-70 °C (30°C: about 90% of maximal activity, 70°C: about 80% of maximal activity) [Bacillus sp. (in: Bacteria)]
pH stability: 5-10 (4°C, 24, stable) [Bacillus sp. (in: Bacteria)]
Thermal stability: 60 °C (pH 5.5, half-life: 103 min, recombinant and native enzyme) [Bacillus sp. (in: Bacteria)]; 70 °C (pH 5.5, half-life: 6.6 min) [Bacillus sp. (in: Bacteria)]
Cloning: expressed in Escherichia coli as a functionally active, His-tagged protein [Bacillus sp. (in: Bacteria)]
Names used: di-D-fructofuranose 1,2': 2,3' dianhydride [DFA III]-producing IFTase [Bacillus sp. (in: Bacteria)]; IFTase (DFA III-producing) [Bacillus sp. (in: Bacteria)]

Zhao, M.; Mu, W.; Jiang, B.; Zhou, L.; Zhang, T.; Lu, Z.; Jin, Z.; Yang, R. Purification and characterization of inulin fructotransferase (DFA III-forming) from Arthrobacter aurescens SK 8.001 (2011), Biores. Technol., 102, 1757-1764.
Organisms: Paenarthrobacter aurescens, Paenarthrobacter aurescens SK 8.001
Substrates and products: 1-kestose -> di-D-fructofuranose 1,2':2,3'-dianhydride + D-glucose (product: di-D-fructofuranose 1,2':2,3'-dianhydride is main product) [Paenarthrobacter aurescens, Paenarthrobacter aurescens SK 8.001]; beta-D-fructofuranosyl-(2->1)-beta-D-fructofuranosyl-(2->1)-beta-D-fructofuranosyl-(2->1)-alpha-D-glucopyranoside -> di-D-fructofuranose 1,2':2,3'-dianhydride + sucrose (product: di-D-fructofuranose 1,2':2,3'-dianhydride is main product) [Paenarthrobacter aurescens, Paenarthrobacter aurescens SK 8.001]; inulin -> 3 di-D-fructofuranose 1,2':2,3' dianhydride + ? [Paenarthrobacter aurescens, Paenarthrobacter aurescens SK 8.001]
Inhibitors (-): 1-ethyl-3-(3-dimethylaminopropyl) carbodiimide (1 mM, 86% residual activity) [Paenarthrobacter aurescens]; Cu2+ (1 mM, 85% residual activity) [Paenarthrobacter aurescens]; Fe2+ (1 mM, 70% residual activity) [Paenarthrobacter aurescens]; Mg2+ (1 mM, 78% residual activity) [Paenarthrobacter aurescens]; not inhibitory at 1 mM: Ba2+, Co2+, Fe3+, Zn2+ [Paenarthrobacter aurescens]; N-bromosuccinimide (1 mM, 29% residual activity) [Paenarthrobacter aurescens]; Ni2+ (1 mM, 81% residual activity) [Paenarthrobacter aurescens]
KM: 0.52 mM for inulin (pH 5.5, 60°C) [Paenarthrobacter aurescens]
Specific activity: 381 µmol/min/mg (pH 5.5, 60°C) [Paenarthrobacter aurescens]
Subunits: monomer (1 * 40000, SDS-PAGE) [Paenarthrobacter aurescens]
Molecular weight: 35000 Da (gel filtration) [Paenarthrobacter aurescens]; 40000 Da (1 * 40000, SDS-PAGE) [Paenarthrobacter aurescens]
pH optimum: 5.5 [Paenarthrobacter aurescens]
Temperature optimum: 60-70 °C [Paenarthrobacter aurescens]
Thermal stability: 60 °C (4 h, 86.5% residual activity) [Paenarthrobacter aurescens]

Fawzi, E. Comparative study of two purified inulinases from thermophile Thielavia terrestris NRRL 8126 and mesophile Aspergillus foetidus NRRL 337 grown on Cichorium intybus l (2011), Braz. J. Microbiol., 42, 633-649.
Organisms: Aspergillus foetidus, Aspergillus foetidus NRRL 337, Thermothielavioides terrestris, Thermothielavioides terrestris NRRL 8126
Protein: growth on 4% Cichorium intybus root extract [Aspergillus foetidus, Aspergillus foetidus NRRL 337, Thermothielavioides terrestris, Thermothielavioides terrestris NRRL 8126]
Substrates and products: inulin -> di-D-fructofuranose 1,2':2,3' dianhydride + ? [Aspergillus foetidus, Thermothielavioides terrestris, Aspergillus foetidus NRRL 337, Thermothielavioides terrestris NRRL 8126]
KM: KM-value for inulin is 2.15 mg/ml [Thermothielavioides terrestris]; KM-value for inulin is 3.45 mg/ml [Aspergillus foetidus]
Specific activity: 100.9 µmol/min/mg (pH 6.0, 440°C) [Aspergillus foetidus]; 254.9 µmol/min/mg (pH 6.0, 440°C) [Thermothielavioides terrestris]
Expression: up-regulated (highest production levels of inulinase at 50°C, growth on yeast extract and peptone as nitrogen sources) [Aspergillus foetidus, Thermothielavioides terrestris]
Localisation: soluble [Aspergillus foetidus, Thermothielavioides terrestris]
Subunits: x * 78000, SDS-PAGE [Aspergillus foetidus]; x * 72000, SDS-PAGE [Thermothielavioides terrestris]
Molecular weight: 72000 Da (x * 72000, SDS-PAGE) [Thermothielavioides terrestris]; 78000 Da (x * 78000, SDS-PAGE) [Aspergillus foetidus]
pH optimum: 4.5 [Thermothielavioides terrestris]; 5.5 [Aspergillus foetidus]
Temperature optimum: 50 °C [Aspergillus foetidus]; 75 °C [Thermothielavioides terrestris]

Haraguchi, K. Inulin fructotransferase (DFAIII-producing) from Arthrobacter ureafaciens D13-3 (2010), Carbohydr. Polym., 82, 742-746.
Organisms: Paenarthrobacter ureafaciens
Protein: D13-3
Substrates and products: inulin -> di-D-fructofuranose 1,2':2,3' dianhydride + ? minor products are sucrose, 1-kestose and nystose; inulin -> D13-3 di-D-fructofuranose 1,2':2,3' dianhydride + ? minor products are sucrose, 1-kestose and nystose; nystose smallest fructo-oligosaccharide accepted as substrate; products: di-D-fructofuranose 1,2':2,3' dianhydride + sucrose; nystose smallest fructo-oligosaccharide accepted as substrate; products: D13-3 di-D-fructofuranose 1,2':2,3' dianhydride + sucrose
Localisation: soluble
Subunits: monomer 1 * 40000, SDS-PAGE
Molecular weight: 40000 1 * 40000, SDS-PAGE; 43000 gel filtration
Temperature optimum: 50
KM (mM): 5 inulin pH 5.5, 50°C
Specific activity (µmol/min/mg): 290 pH 5.5, 50°C
Temperature Range [°C]: 35 65 more than 50% of maximum activity within
Temperature Stability [°C]: 70 stable up to 30 min
pH Optimum: 5.5
pH Range: 4.5 7.5 more than 50% of maximum activity within

Pudjiraharti, S.; Takesue, N.; Katayama, T.; Lisdiyanti, P.; Hanafi, M.; Tanaka, M.; Sone, T.; Asano, K. Actinomycete Nonomuraea sp. isolated from Indonesian soil is a new producer of inulin fructotransferase (2011), J. Biosci. Bioeng., 111, 671-674.
Organisms: Nonomuraea sp., Nonomuraea sp. ID06A0189
Substrates and products: inulin -> di-D-fructofuranose 1,2':2,3' dianhydride + ? (conversion yield of approximately 80% based on the initial inulin concentration after a 3 h incubation period at the optimum pH and temperature; product: minor products are sucrose, 1-kestose, nystose and 1-fructosyl nystose) [Nonomuraea sp., Nonomuraea sp. ID06A0189]
pH optimum: 5.5 [Nonomuraea sp.]
Temperature optimum: 65 °C [Nonomuraea sp.]; 70 °C (96% of maximum activity) [Nonomuraea sp.]
Thermal stability: 70 °C (stable for at least 20 min) [Nonomuraea sp.]; 80 °C (rapid loss of activity) [Nonomuraea sp.]
Storage: 4°C, 1 year, 96% residual activity [Nonomuraea sp.]

Haraguchi, K. Cloning of inulin fructotransferase (DFA III-producing) gene from Arthrobacter sp. L68-1 (2013), Carbohydr. Polym., 93, 473-477.
Organisms: Arthrobacter sp., Arthrobacter sp. L68-1
Protein: X5I0M9 [Arthrobacter sp., Arthrobacter sp. L68-1]
Substrates and products: inulin -> ? [Arthrobacter sp., Arthrobacter sp. L68-1]
Post-translational modification: proteolytic modification (sequence contains a signal peptide of 32 amino acids) [Arthrobacter sp.]
Subunits: x * 43700, calculated [Arthrobacter sp.]
Molecular weight: 43700 Da (x * 43700, calculated) [Arthrobacter sp.]
Application: synthesis (enzyme immobilized on Chitopearl BCW 3510 can be used 10 times without a significant loss in activity) [Arthrobacter sp.]

Hang, H.; Li, Y.; Zhao, M.; Jiang, B.; Miao, M.; Mu, W.; Zhang, T. Dry powder preparation of inulin fructotransferase from Arthrobacter aurescens SK 8.001 fermented liquor (2013), Carbohydr. Polym., 95, 654-656.
Organisms: Paenarthrobacter aurescens, Paenarthrobacter aurescens SK 8.001
Protein: ift (F8QV43) [Paenarthrobacter aurescens, Paenarthrobacter aurescens SK 8.001]
Substrates and products: inulin -> ? [Paenarthrobacter aurescens, Paenarthrobacter aurescens SK 8.001]
Specific activity: 16.4 µmol/min/mg (lyophilized enzyme, pH 5.5, 60°C) [Paenarthrobacter aurescens]
Storage: -18°C, lyophilized enzyme, 120 days, 3% loss of activity [Paenarthrobacter aurescens]; 20°C, lyophilized enzyme, 120 days, 5% loss of activity [Paenarthrobacter aurescens]; 4°C, lyophilized enzyme, 120 days, 4% loss of activity [Paenarthrobacter aurescens]
Application: synthesis (production of dry powder of inulin fructotransferase from fermented liquor. Lyophilized enzyme shows good storage stability) [Paenarthrobacter aurescens]